Caption: Catabolic pathways of the Lysine metabolism. Competition between L-arginine and L-lysine at the mitochondrial membrane and the blood-brain barrier. Catabolic pathways: (1) the mitochondrial saccharopine pathway is the major route in liver; (2) the peroxisomal pipecolate pathway is the major route in brain, both branches converge in α-AASA and its cyclic equivalent P6C. Acetyl-CoA is the ultimate product of the lysine degradation. human mitochondrial ornithine carriers 1 and 2 (ORC); system y+ of the blood–brain barrier (y+), pipecolate oxidase (PIPOX), AASS, α-aminoadipate semialdehyde synthase (AASS); piperideine-6-carboxylate (P6C);α-aminoadipate semialdehyde (α-AASA); α-AAA, α-aminoadipate (α-AAA); tricarboxylic acid-cycle (TCA cycle).
Paper: Glutaric Acidemia, Pathogenesis and Nutritional Therapy. Qian Li, et al. Front Nutr. 2021;8:704984. PMC8714794, F2
Pathway figure: Glutaric Acidemia, Pathogenesis and Nutritional Therapy
